Reaction: Enzyme-NAD complex (MNXM1137543) = GAPDH (MNXM1137544) + NAD(+) (MNXM8)
Not balanced or not checked.
Compounds:
- Enzyme-NAD complex (MNXM1137543; sabiorkM:32379)
- GAPDH (MNXM1137544; sabiorkM:32380)
- NAD(+) (MNXM8; chebi:57540), C21H26N7O14P2, charge -1, SMILES NC(=O)C1=CC=C[N+]([C@@H]2O[C@H](COP(=O)([O-])OP(=O)([O-])OC[C@H]3O[C@@H](N4C=NC5=C4N=CN=C5N)[C@H](O)[C@@H]3O)[C@@H](O)[C@H]2O)=C1

The same reaction in each source database:
- SABIO-RK: NAD+ + GAPDH = Enzyme-NAD complex

Names: glyceraldehyde-3-phosphate dehydrogenase (phosphorylating)
EC numbers: 1.2.1.12 (glyceraldehyde-3-phosphate dehydrogenase (phosphorylating))
Source identifiers: SABIO-RK 15903
MetaNetX MNXR195267
